MNXR169412: reaction in the MetaNetX namespace

Reaction: reduced [NADPH--hemoprotein reductase] + (5Z,8Z,11Z,14Z)-eicosatetraenoate + O2 = oxidized [NADPH--hemoprotein reductase] + (11S,12R)-epoxy-(5Z,8Z,14Z)-eicosatrienoate + H2O
Not balanced or not checked.
Compounds:
- reduced [NADPH--hemoprotein reductase] (MNXM1090405; rheaG:11964)
- (5Z,8Z,11Z,14Z)-eicosatetraenoate (MNXM1107770; chebi:32395), C20H31O2, charge -1, SMILES CCCCC/C=C\C/C=C\C/C=C\C/C=C\CCCC(=O)[O-]
- O2 (MNXM735438; chebi:15379), O2, charge 0, SMILES O=O
- oxidized [NADPH--hemoprotein reductase] (MNXM1090406; rheaG:11965)
- (11S,12R)-epoxy-(5Z,8Z,14Z)-eicosatrienoate (MNXM163015; chebi:131969), C20H31O3, charge -1, SMILES CCCCC/C=C\C[C@H]1O[C@H]1C/C=C\C/C=C\CCCC(=O)[O-]
- H2O (WATER; mnx:WATER), H2O, charge 0, SMILES [H]O[H]

The same reaction in each source database:
- Rhea 49876: (5Z,8Z,11Z,14Z)-eicosatetraenoate + reduced [NADPH--hemoprotein reductase] + O2 = (11S,12R)-epoxy-(5Z,8Z,14Z)-eicosatrienoate + oxidized [NADPH--hemoprotein reductase] + H2O + H(+)
- Rhea 51480: (5Z,8Z,11Z,14Z)-eicosatetraenoate + reduced [NADPH--hemoprotein reductase] + O2 = 11,12-epoxy-(5Z,8Z,14Z)-eicosatrienoate + oxidized [NADPH--hemoprotein reductase] + H2O + H(+)
